PML: innate immunity interactions
Curated in InnateDB. Organism: Homo sapiens.

- PML physically associates with PSMA3 (physical association). coimmunoprecipitation, epithelial cell, embryonic kidney cell line, PMID 21988832
- RELA physically associates with PML (physical association). anti bait coimmunoprecipitation, T cell, T-lymphocyte cell line, PMID 12540841